Pathway figure: Transcriptome analysis of differentially expressed genes in lily leaves under selenite application
Paper: Transcriptome analysis of differentially expressed genes in lily leaves under selenite application. Yuying Yang, et al. Sci Rep. 2026;16(NA). PMC12819387, F6
Text mining of the figure suggests these Homo sapiens genes: CBL

Caption: Metabolic pathways of selenite in lily leaves
